5 reactions in ModelSEED biochemistry, ordered through shared intermediates.

1. S-Adenosyl-L-methionine:ethanolamine-phosphate N-methyltransferase (rxn01478): S-Adenosyl-L-methionine + Phosphoethanolamine <=> S-Adenosyl-homocysteine + H+ + N-Methylethanolamine phosphate. EC 2.1.1.103
2. CTP:N-methylethanolamine-phosphate cytidylyltransferase (rxn02421): CTP + H+ + N-Methylethanolamine phosphate <=> PPi + CDP-N-methylethanolamine. EC 2.7.7.57; dG'0 -3.0 +/- 0.5 kcal/mol (eQuilibrator)
3. RXN4FS-1.c (rxn26756): CDP-N-methylethanolamine + 1,2-Diacyl-sn-glycerol <=> CMP + H+ + CPD-405. EC 2.7.8.-
4. phospholipid methyltransferase (rxn17432): S-Adenosyl-L-methionine + CPD-405 <=> S-Adenosyl-homocysteine + H+ + CPD-160. EC 2.1.1.71
5. phosphatidyl-N-dimethylethanolamine N-methyltransferase (rxn26762): S-Adenosyl-L-methionine + CPD-160 <=> S-Adenosyl-homocysteine + H+ + Lecithin. EC 2.1.1.71

Name of this MetaCyc pathway: phosphatidylcholine biosynthesis III
Classes: Phosphatidylcholine Biosynthesis; Phospholipid Biosynthesis; Fatty Acid and Lipid Biosynthesis
Contained in: superpathway of phosphatidylcholine biosynthesis; superpathway of phospholipid biosynthesis II (plants)